One subsystem of iEcDH1_1363, a genome-scale metabolic model of Escherichia coli DH1: 1 reaction and 1 gene.
The model file names no subsystems; reactions are grouped by the subsystem or pathway that their identifiers have in BiGG, VMH, KEGG or MetaCyc, so a group may be only a fragment of its pathway.

reaction | equation | compartment | EC | gene rule | PMID
Betaine-aldehyde dehydrogenase | Betaine aldehyde + H2O + Nicotinamide adenine dinucleotide phosphate => Glycine betaine + 2 H+ + Nicotinamide adenine dinucleotide phosphate - reduced | cytosol | 1.2.1.8 | EcDH1_3294 | -

Subsystem: Alternate Carbon and Nitrogen source, Amines and Polyamines Metabolism